MSB1 (SGD:S000005714)
GO-CAM causal activity model. Organism: Saccharomyces cerevisiae S288C.

Annotated activities:
- MSB1 has no recorded molecular function [no data found: GO_REF:0000015]
- MSB1 acts in establishment of cell polarity [genetic interaction: PMID 10679030]
Other statements:
- MSB1 (located in cellular bud neck) [author statement supported by traceable reference: PMID 10679030]
- MSB1 (located in cellular bud tip) [author statement supported by traceable reference: PMID 10679030]
- MSB1 (located in cytoplasm) [high throughput direct assay: PMID 22842922]
- MSB1 (located in mitochondrion) [high throughput direct assay: PMID 14576278]
- MSB1 (located in plasma membrane) [high throughput direct assay: PMID 22842922]
- MSB1 (located in site of polarized growth) [direct assay: PMID 23785492]